Methionine and cysteine metabolism in Homo sapiens
Subsystem of Recon3D, a genome-scale metabolic model of Homo sapiens. It holds 46 reactions and 35 genes.

reaction | equation | compartment | EC | gene rule | PMID
2-Aminoacrylate sulfotransferase | 2-Aminoacrylate + NADPH + 3'-Phosphoadenylyl sulfate -> L-Cysteate + NADP+ + Adenosine 3',5'-bisphosphate | cytosol | - | SULT1A3 | -
L-Cysteate:2-oxoglutarate aminotransferase | L-Cysteate + 2-Oxoglutarate <-> 3-Sulfopyruvate + L-Glutamate | cytosol | 2.6.1.1 | GOT1 | -
L-sulfolactate dehydrogenase (NAD+) | NAD+ + Sl L c <-> 3-Sulfopyruvate + H+ + NADH | cytosol | 1.1.1.310 | MDH1 or MDH1B | -
2-keto-4-methylthiobutyrate transamination | 2-keto-4-methylthiobutyrate + L-Glutamate <-> 2-Oxoglutarate + L-Methionine | cytosol | 2.6.1.57, 2.6.1.5 | - | -
3-sulfino-alanine transaminase (irreversible) | 3-Sulfino-L-alanine + 2-Oxoglutarate + H+ -> 3-Sulfinopyruvate + L-Glutamate | cytosol | 2.6.1.1 | GOT1 | -
3-sulfinopyruvate hydrolase (spotaneous reaction) | 3-Sulfinopyruvate + H2O -> H+ + Pyruvate + Sulfite | cytosol | 3.13.1 | - | -
Methionine Transaminase | L-Methionine + Pyruvate <-> 4-Methyl-Thio-Oxo-Butyrate + L-Alanine | cytosol | - | - | -
Methionine Decarboxylase | 4-Methyl-Thio-Oxo-Butyrate + H+ -> 3 Methylthiopropionate C4H7O2S + CO2 | cytosol | - | - | -
L-Cysteine L-homocysteine-lyase (deaminating) Cysteine metabolism EC:4.4.1.1 | L-Cysteine + H2O <-> Hydrosulfide + H+ + Ammonium + Pyruvate | cytosol | - | CTH | -
L-Serine hydro-lyase (adding homocysteine) Glycine, serine and threonine metabolism EC:4.2.1.22 | Hydrosulfide + H+ + L-Serine -> L-Cysteine + H2O | cytosol | - | CBS or LOC102724560 | -
3-mercaptolactate:cysteine reductase | L-Cysteine + 3-Mercaptolactate + NAD+ -> H+ + 3-mercaptolactate-cysteine disulfide + NADH | cytosol | - | - | -
NADPH:CoA-glutathione oxidoreductase EC:1.8.1.9 | 2 L-Cysteine + NADP+ <-> L Cystine + H+ + NADPH | cytosol | 1.8.1.10 | TXNRD2 or TXNRD1 | -
Glutathione:cystine oxidoreductase | L Cystine + 2 Reduced glutathione <-> 2 L-Cysteine + Oxidized glutathione | cytosol | 1.8.4.4 | - | -
Formation of sulfocysteine | L-Cysteine + H+ + Sulfite <-> S-Sulfo-L-cysteine | cytosol | - | - | -
Cysteine transaminase | 2-Oxoglutarate + L-Cysteine <-> L-Glutamate + Mercaptopyruvate | cytosol | 2.6.1.3, 2.6.1.1 | GOT1 | -
3-Mercaptolactate:NAD+ oxidoreductase irreversible | H+ + Mercaptopyruvate + NADH <-> 3-Mercaptolactate + NAD+ | cytosol | 1.1.1.27 | LDHAL6B or (LDHB and LDHA) or UEVLD or LDHC or LDHC or LDHB or LDHAL6A or LDHA | -
3-mercaptopyruvate sulfurtransferase | Hydrogen cyanide + Mercaptopyruvate -> H+ + Pyruvate + Thiocyanate | cytosol | 2.8.1.2 | MPST | -
3-Mercaptopyruvate:Cyanide Sulfurtransferase | Mercaptopyruvate + Sulfite -> Pyruvate + Thiosulfate | cytosol | - | MPST or TST | -
3-Mercaptopyruvate:cyanide sulfurtransferase Cysteine metabolism EC:2.8.1.2 | H+ + Mercaptopyruvate + Sulfite -> Hydroxidodioxidosulfidosulfate(1-) + Pyruvate | cytosol | - | MPST or TST | -
L-Cysteine:NAD+ Oxidoreductase; | 2 L-Cysteine + NAD+ -> L Cystine + H+ + NADH | cytosol | - | - | -
Formation of Homocystine | L-Homocystine + 2 Reduced glutathione <-> Oxidized glutathione + 2 L-Homocysteine | cytosol | - | - | -
Methionine synthase | 5-Methyltetrahydrofolate + L-Homocysteine -> H+ + L-Methionine + 5,6,7,8-Tetrahydrofolate | cytosol | 2.1.1.13 | MTR | -
Methionine adenosyltransferase | ATP + H2O + L-Methionine -> S-Adenosyl-L-methionine + Phosphate + Diphosphate | cytosol | 2.5.1.6 | MAT1A or (MAT2B and MAT2A) or (MAT2B and MAT2A) | -
Histamine N-Methyltransferase | S-Adenosyl-L-methionine + 5,6,7,8-Tetrahydrofolate -> 5-Methyltetrahydrofolate + S-Adenosyl-L-homocysteine | cytosol | - | HNMT | -
Adenosylhomocysteinase | S-Adenosyl-L-homocysteine + H2O <-> Adenosine + L-Homocysteine | cytosol | 3.3.1.1 | AHCY or AHCYL1 or AHCYL1 | -
Cystathionine beta synthase | L-Homocysteine + L-Serine -> L-Cystathionine + H2O | cytosol | 4.2.1.22 | CBS | -
Cystathionine g lyase | L-Cystathionine + H2O -> 2-Oxobutanoate + L-Cysteine + Ammonium | cytosol | 4.4.1.1 | CTH or CTH | -
Arylesterase | Homocysteine thiolactone + H2O <-> H+ + L-Homocysteine | cytosol | 3.4.22.40 | - | -
S-Adenosyl-L-Methionine:Sarcosine N-Methyltransferase | S-Adenosyl-L-homocysteine + N,N-Dimethylglycine + H+ -> S-Adenosyl-L-methionine + Sarcosine | cytosol | - | SARDH or DMGDH | -
L-Methionine oxidase | H2O + L-Methionine + O2 -> 2-keto-4-methylthiobutyrate + Hydrogen peroxide + Ammonium | cytosol | 1.4.3.2 | IL4I1 | -
N-Acyl-Aliphatic-L-Amino Acid Amidohydrolase | N-Acetylmethionine + H2O <-> Acetate + L-Methionine | cytosol | 3.5.1.14 | ACY1 | -
Sulfite oxidase | 2 Ferricytochrome c [mitochondria] + H2O [cytosol] + Sulfite [cytosol] -> 2 Ferrocytochrome C [mitochondria] + 2 H+ [cytosol] + Sulfate [cytosol] | several | 1.8.2.1 | SUOX | -
L-sulfolactate transport (cytosol to extracellular) | Sl L c [cytosol] -> Sl L c [extracellular space] | several | - | - | -
Amino-Acid N-Acetyltransferase | Acetyl-CoA + L-Methionine <-> N-Acetylmethionine + CoA + H+ | mitochondria | 2.3.1.1 | NAGS | -
Amino-Acid N-Acetyltransferase | Acetyl-CoA + L-Cysteine <-> N-acetyl-L-cysteine + CoA + H+ | mitochondria | - | NAGS | -
Hypotaurine Oxidase, Extracellular | 2 Hypotaurine; 2-Aminoethanesulfinic acid + O2 -> 2 Taurine | extracellular space | - | - | -
L-serine deaminase | L-Serine -> Ammonium + Pyruvate | cytosol | 4.3.1.15, 4.3.1.19, 4.3.1.17 | SDS | -
5- (Methylthio)-2, 3-Dioxopentyl-Phosphate Phosphohydrolase (Isomerizing) | 2,3-diketo-5-methylthio-1-phosphopentane + H2O -> 1,2-Dihydroxy-5-(Methylthio)Pent-1-En-3-One + Phosphate | cytosol | - | ENOPH1 | -
1, 2-Dihydroxy-5- (Methylthio)Pent-1-En-3-One:Oxygen Oxidoreductase (Formate-Forming) | 1,2-Dihydroxy-5-(Methylthio)Pent-1-En-3-One + O2 -> 2-keto-4-methylthiobutyrate + Formate + 2 H+ | cytosol | - | ADI1 | -
3-sulfino-alanine transaminase (irreversible), mitochondrial | 3-Sulfino-L-alanine + 2-Oxoglutarate + H+ -> 3-Sulfinopyruvate + L-Glutamate | mitochondria | 2.6.1.1 | GOT2 | -
3-sulfinopyruvate hydrolase (spotaneous reaction), mitochondrial | 3-Sulfinopyruvate + H2O -> H+ + Pyruvate + Sulfite | mitochondria | 3.13.1 | - | -
Sulfite:oxygen oxidoreductase Sulfur metabolism EC:1.8.3.1 | H2O + O2 + Sulfite -> Hydrogen peroxide + Sulfate | mitochondria | 1.8.3.1 | SUOX | -
Phosphoadenylyl-sulfate reductase (thioredoxin) | 3'-Phosphoadenylyl sulfate + Reduced thioredoxin -> 2 H+ + Adenosine 3',5'-bisphosphate + Sulfite + Oxidized thioredoxin | cytosol | 1.8.4.8 | SULT1A3 | -
Acireductone Synthase (Homo Sapiens) | 2,3-diketo-5-methylthio-1-phosphopentane + H2O -> 1,2-Dihydroxy-5-(methylthio)pent-1-en-3-one + H+ + Phosphate | cytosol | - | - | -
Acireductone dioxygenase | 1,2-Dihydroxy-5-(methylthio)pent-1-en-3-one + O2 -> 2-keto-4-methylthiobutyrate + Formate + H+ | cytosol | 1.13.11.54 | - | -
Putrescine:oxygen oxidoreductase (deaminating) Urea cycle and metabolism of amino groups EC:1.4.3.6 | H2O + O2 + Putrescine -> 4-Aminobutanal + Hydrogen peroxide + Ammonium | extracellular space | 1.4.3.10, 1.4.3.6, 1.4.3.22 | AOC1 | -